CTCFL: innate immunity interactions
Curated in InnateDB. Organism: Homo sapiens.

CTCFL physically associates with NOTCH3 gene (physical association; NOTCH3 DNA). chromatin immunoprecipitation assay, T cell, acute lymphoblastic leukemia cell line, PMID 24984200